Ssr1 (MGI:MGI:105082)
GO-CAM causal activity model. Organism: Mus musculus.

Other statements:
- Ssr1 (located in endoplasmic reticulum (part of fibroblast)) [direct assay: PMID 21795745]